Schematic diagrams of Wingless and Arm structure, and pathway relationships
Wingless/Wnt signaling in Drosophila: the pattern and the pathway. Amy Bejsovec. Mol Reprod Dev. ;80(11):882-894. PMC4204733, Figure 3

Schematic diagrams of Wingless and Arm structure, and pathway relationships. (A) Wingless structure based on the crystal structure for XWnt8 (). Wingless has a longer N-terminal region and an 85 amino acid insert (red lines) relative to vertebrate Wnt molecules; the 85 amino acid region can be deleted without disrupting Wg activity (). Approximate positions of wg mutations (; ; ) are indicated in red. Cylinders represent alpha helices, block arrows indicate beta-sheets and dotted lines indicate positions of disulfide bonds (after ). (B) Schematic diagram of Armadillo/beta-catenin. The N-terminal region contains phosphorylation sites for CK1 and Zw3/GSK3beta kinase (dark starbursts), which target it for degradation. The central Arm repeats provide protein interaction domains for a variety of binding partners. Regions of Arm/beta-catenin where binding partners interact are shown as lines, with partners that favor signaling shown above and those that oppose it shown below. Phosphorylation sites that correlate with activation of Arm/beta-catenin, rather than destruction, are depicted as light starbursts. The C-terminal region is dispensable for Arm/beta-catenin’s adhesion function but is essential for its Wg/Wnt signaling activity. (C) Schematic diagram of the Wingless signaling pathway. Wg structure is based on a space-filling model (from ), showing glycosylation modifications (light gray) and palmitate group (white) projecting into Frizzed CRD. Wg binding to Fz and Arrow brings them together and this recruits Dsh to the membrane. The PDZ and DIX domains are protein-interaction motifs that are essential for Wg signaling. Dsh somehow inactivates the destruction complex, perhaps by bringing Axin to the membrane where it is degraded. The destruction complex is composed of the Axin and Apc scaffolding molecules, which bring CK1 and Zw3/GSK3beta kinase together with Arm/beta-catenin. Apc has multiple protein interaction motifs including Arm repeats (light green) and Arm/beta-catenin binding domain repeats (dark green), as well as an oligomerization domain at the N-terminus and domains that allow microtubule association at the C-terminus. Phosphorylation of Arm/beta-catenin’s N-terminal domain (P) targets it for ubiquitination and degradation by the proteasome. When the destruction complex is inactivated by receptor/Dsh activity, Arm/beta-catenin is stabilized and translocates to the nucleus where it binds the N-terminus of Tcf, displacing the Groucho co-repressor and recruiting activators to drive target gene expression.

Candidate Homo sapiens genes, from OCR of the figure and alias matching: BCL9, TEF, APC, WG
